cycloprothrin
Rattus norvegicus, Comparative Toxicogenomics Database, MeSH C528277

Cycloprothrin results in decreased activity of protein:
- Esr1 (PMID 20410157)
